MNXR108303: kievitone-hydrate hydro-lyase

Reaction: kievitone + H2O = kievitone hydrate
Mass and charge balanced.
EC numbers: 4.2.1.95 (kievitone hydratase)

The same reaction in each source database:
- KEGG R03622 (kievitone-hydrate hydro-lyase): Kievitone hydrate <=> Kievitone + H2O
- MetaCyc KIEVITONE-HYDRATASE-RXN: kievitone hydrate <= H+ + kievitone + H2O
- Rhea 23604: kievitone hydrate = kievitone + H2O
- ModelSEED rxn02586 (Kievitone-hydrate hydro-lyase; KHase; R03622; kievitone hydratase; kievitone-hydrate hydro-lyase; kievitone-hydrate hydro-lyase (kievitone-forming)): Kievitone hydrate = H2O + Kievitone
